Reaction: S-Adenosyl-L-methionine + tRNA(Ser)(CGA)-cytosine <-> S-Adenosyl-L-homocysteine + tRNA(Ser)(CGA)-5-methylcytosine (SABIO-RK)

Pyrococcus horikoshii: Methyltransferases (EC 2.1.1), PH1991 (O57712). Source: Archaeal NSUN6 catalyzes m5C72 modification on a wide-range of specific tRNAs (PMID 30541086).
  - S-Adenosyl-L-methionine + tRNA(Ser)(CGA)-cytosine => S-Adenosyl-L-homocysteine + tRNA(Ser)(CGA)-5-methylcytosine